Reactions and enzymes of one metabolic pathway
1. polyvinyl alcohol(n) + oxidized c-type cytochrome = oxidized polyvinyl alcohol(n) + reduced c-type cytochrome + H+
   enzyme: polyvinyl alcohol dehydrogenase (cytochrome) (EC 1.1.2.6)
   note: natural substrates, generic, polymer, protein
   ids: MetaCyc RXN-11316
2. oxidized polyvinyl alcohol(n) + H2O = oxidized polyvinyl alcohol(n) + acetate
   enzyme: no enzyme assigned
   note: natural substrates, generic, polymer
   ids: MetaCyc RXN-11317
Gene names in square brackets are Swiss-Prot proteins with that EC number.

Pathway: polyvinyl alcohol degradation (MetaCyc pathway; reactions matched in BKMS-react)